Bromisovalum
KEGG compound C12829
Also called: Bromovalerylurea

## Properties
- Formula: C6H11BrN2O2
- Exact mass: 222.0004
- Mol weight: 223.07

## Comment
- Same as: D01391

## Cross-references
- CAS: 496-67-3
- PubChem: 583218
- ChEBI: 31304 77043
- NIKKAJI: J6.096H
